# Solute carrier family 2, facilitated glucose transporter member 2 (SLC2A2, UniProt P11168)

Organism: Homo sapiens

## Transport
D-Glucose: Liver, Hepatocyte, Cytosol => Blood Vessel; transporter in Liver, Hepatocyte, Cell Membrane
D-Glucose: Extracellular Space => Pancreas, Beta cell, Cytoplasm; transporter in Pancreas, Beta cell, Cell Membrane
β-D-Glucose: Intestine, Epithelial Cell => Blood Vessel; transporter in Intestine, Epithelial Cell
D-Glucose: Intestine, Epithelial Cell => Blood Vessel; transporter in Intestine, Epithelial Cell, Cell Membrane
D-Galactose: Intestine, Epithelial Cell => Blood Vessel; transporter in Intestine, Epithelial Cell, Cell Membrane
D-Glucose: Extracellular Space <=> Cytosol; transporter in Cell Membrane
D-Glucose: Blood Vessel => Nervous System, Glial cell; transporter in Nervous System, Glial cell
β-D-Glucose: Blood Vessel => Liver (Diffusion); transporter in Cell Membrane

## Function
Facilitative glucose transporter. This isoform likely mediates the bidirectional transfer of glucose across the plasma membrane of hepatocytes and is responsible for uptake of glucose by the beta cells; may comprise part of the glucose-sensing mechanism of the beta cell. May also participate with the Na(+)/glucose cotransporter in the transcellular transport of glucose in the small intestine and kidney.